MNXR160501: Formation of 1-Pentadecanoylglycerophosphoethanolamine (C15:0 Pe) by Phospholipase A2

Reaction: phosphatidylethanolamine + H2O = LysoPE(0:0/15:0) + R total 2 position
Not balanced or not checked.
Compounds:
- phosphatidylethanolamine (MNXM115; chebi:16038), C7H12NO8P*2, charge 0, SMILES [*]C(=O)OCC(COP(=O)(O)OCCN)OC([*])=O
- H2O (WATER; mnx:WATER), H2O, charge 0, SMILES [H]O[H]
- LysoPE(0:0/15:0) (MNXM60776; chebi:168421), C20H42NO7P, charge 0, SMILES CCCCCCCCCCCCCCC(=O)O[C@H](CO)COP(=O)(O)OCCN
- R total 2 position (MNXM739609; biggM:Rtotal2), CO2*, charge -1, SMILES [*]C(=O)[O-]

The same reaction in each source database:
- BiGG PEDH15_HSPLA2 (Formation of 1-Pentadecanoylglycerophosphoethanolamine (C15:0 Pe) by Phospholipase A2): H+ + R total 2 position + 1-Pentadecanoylglycerophosphoethanolamine (C15:0 Pe) = H2O H2O + Phosphatidylethanolamine (homo sapiens)
